Organism: Homo sapiens

Regulation collected from pathway and interaction resources:
1. Binding partners, no direction known: CDK5RAP3 [HINT, IntAct, SPIKE; PMID 17353931, 33961781, 37595036, 38383785, 38383789, 17145710]; UFL1 [BioGRID, HINT, IntAct; PMID 32160526, 32545848, 33961781, 37595036, 38383785, 38383789]

Intercellular roles and location: intracellular, transmembrane

Target: DDRGK1
Identifier: Q96HY6
Protein name: DDRGK domain-containing protein 1